MNXR191643: reaction in the MetaNetX namespace

Reaction: abieta-8,11,13-triene (MNXM11312) + H(+) (MNXM1) + O2 (MNXM735438) + NADPH (MNXM738702) = ferruginol (MNXM53319) + NADP(+) (MNXM5) + H2O (WATER)
Mass and charge balanced.
EC numbers: 1.14.13.190 (Transferred entry: 1.14.14.175)

The same reaction in each source database:
- ModelSEED rxn46622: NADPH + O2 + H+ + dehydroabietadiene = H2O + NADP + Ferruginol
